Pathway figure: Lysine Deprivation Regulates Npy Expression via GCN2 Signaling Pathway in Mandarin Fish (Siniperca chuatsi)
Paper: Lysine Deprivation Regulates Npy Expression via GCN2 Signaling Pathway in Mandarin Fish (Siniperca chuatsi). Jia-Ming Zou, et al. Int J Mol Sci. 2022 Jun;23(12):6727. PMC9223478, F7
Automatic matches of the figure's words to Homo sapiens gene names (unchecked): MT-TA, EIF2A, ATF4

Caption: A recapitulating scheme of the proposed molecular mechanism of Npy expression upon lysine deprivation. Lysine deprivation activates GCN2 signaling by accumulating uncharged tRNA. Then, GCN2 signaling phosphorylates the α subunit of eIF2 on serine 51. Next, the phosphorylated eIF2α restrains translation initiation to lessen global protein synthesis, whereas still allowing continued translation of specific transcripts, ATF4, that coordinate cellular stress feedback. ATF4, as a master transcription factor, induces Npy expression, which further exerts the orexigenic effect to maintain energy and metabolism homeostasis.
